MNXR96438: Calcium ATPase, endoplasmic reticulum

Reaction: 2 Ca(2+) (MNXM128) [side 1] + H(+) (MNXM1) [side 2] + ADP (MNXM40333) [side 2] + phosphate (MNXM9) [side 2] = 2 Ca(2+) (MNXM128) [side 2] + ATP (MNXM3) [side 2] + H2O (WATER) [side 2]
Mass and charge balanced. Transport between compartments.
Compounds:
- Ca(2+) (MNXM128; chebi:29108), Ca, charge 2, SMILES [Ca+2]
- H(+) (MNXM1; mnx:PROTON), H, charge 1, SMILES [H+]
- ADP (MNXM40333; chebi:456216), C10H12N5O10P2, charge -3, SMILES NC1=NC=NC2=C1N=CN2[C@@H]1O[C@H](COP(=O)([O-])OP(=O)([O-])[O-])[C@@H](O)[C@H]1O
- phosphate (MNXM9; chebi:43474), HO4P, charge -2, SMILES [H]OP(=O)([O-])[O-]
- ATP (MNXM3; chebi:30616), C10H12N5O13P3, charge -4, SMILES NC1=NC=NC2=C1N=CN2[C@@H]1O[C@H](COP(=O)([O-])OP(=O)([O-])OP(=O)([O-])[O-])[C@@H](O)[C@H]1O
- H2O (WATER; mnx:WATER), H2O, charge 0, SMILES [H]O[H]

The same reaction in each source database:
- BiGG CAATPS: ADP C10H12N5O10P2 [cytosol] + Phosphate [cytosol] + 2 Calcium [extracellular] + H+ [extracellular] = ATP C10H12N5O13P3 [cytosol] + 2 Calcium [cytosol] + H2O H2O [cytosol]
- BiGG CAATPaser (Calcium ATPase, endoplasmic reticulum): ADP C10H12N5O10P2 [cytosol] + Phosphate [cytosol] + H+ [endoplasmic reticulum] + 2 Calcium [endoplasmic reticulum] = ATP C10H12N5O13P3 [cytosol] + 2 Calcium [cytosol] + H2O H2O [cytosol]
- ModelSEED rxn30305 (Ca ATPase; CAATPS): H2O [inside] + ATP [inside] + 2 Calcium [inside] = ADP [inside] + Phosphate [inside] + H+ [outside] + 2 Calcium [outside]
